Reaction: (S)-(-)-citronellol + NADP(+) = decanal + NADPH
Not balanced or not checked.
Compounds:
- (S)-(-)-citronellol (MNXM1370709; chebi:88), C10H20O, charge 0, SMILES CC(C)=CCC[C@H](C)CCO
- NADP(+) (MNXM5; chebi:58349), C21H25N7O17P3, charge -3, SMILES NC(=O)C1=CC=C[N+]([C@@H]2O[C@H](COP(=O)([O-])OP(=O)([O-])OC[C@H]3O[C@@H](N4C=NC5=C4N=CN=C5N)[C@H](OP(=O)([O-])[O-])[C@@H]3O)[C@@H](O)[C@H]2O)=C1
- decanal (MNXM7260; chebi:31457), C10H20O, charge 0, SMILES CCCCCCCCCC=O
- NADPH (MNXM738702; chebi:57783), C21H26N7O17P3, charge -4, SMILES NC(=O)C1=CN([C@@H]2O[C@H](COP(=O)([O-])OP(=O)([O-])OC[C@H]3O[C@@H](N4C=NC5=C4N=CN=C5N)[C@H](OP(=O)([O-])[O-])[C@@H]3O)[C@@H](O)[C@H]2O)C=CC1

The same reaction in each source database:
- ModelSEED: NADP + H+ + (-)-Citronellol = NADPH + Decanal

Names: alcohol dehydrogenase [NAD(P)+]; ALCOHOL-DEHYDROGENASE-NADP+-RXN.c.metaexp.CPD-7980_CPD-8490_NADP_NADPH; alcohol dehydrogenase [NAD(P)]; alcohol:NAD(P)+ oxidoreductase; aldehyde reductase (NADPH/NADH); retinal reductase; alcohol dehydrogenase [NAD(P)(+)]
EC numbers: 1.1.1.71 (alcohol dehydrogenase [NAD(P)(+)])
Source identifiers: ModelSEED rxn36170
MetaNetX MNXR181496
